7-cyano-7-deazaguanine biosynthesis in Ralstonia nicotianae (strain ATCC BAA-1114 / GMI1000) (Ralstonia solanacearum)

Class: Purine metabolism

Member: 7-cyano-7-deazaguanine synthase, gene queC (RSc0738), UniProt Q8Y1F2, EC 6.3.4.20
  7-carboxy-7-carbaguanine + NH4(+) + 2 ATP => 7-cyano-7-carbaguanine + 2 AMP + 2 diphosphate + 2 H(+) [RHEA:27982]
  7-carboxy-7-carbaguanine + ATP + H(+) => 7-carboxyadenylyl-7-carbaguanine + diphosphate [RHEA:85175]
  7-carboxyadenylyl-7-carbaguanine + NH4(+) => 7-amido-7-carbaguanine + AMP + 2 H(+) [RHEA:85179]
  7-amido-7-carbaguanine + ATP => 7-iminomethyladenylyl-7-carbaguanine + diphosphate [RHEA:85183]
  7-iminomethyladenylyl-7-carbaguanine => 7-cyano-7-carbaguanine + AMP + H(+) [RHEA:85187]
  Cofactors: Zn(2+)
  Function: Catalyzes the ATP-dependent conversion of 7-carboxy-7-deazaguanine (CDG) to 7-cyano-7-deazaguanine (preQ(0)).
  Evidence for the pathway: by sequence model
